Automatic matches of the figure's words to Homo sapiens gene names (unchecked): CUX1, SLC25A1, UEVLD, MATN1

Caption: Pyrimidine biosynthesis. Buchnera is able to synthesize UMP, but most successive steps are missing, while “Candidatus Blochmannia” seems to need UMP as the starting material but, with the exception of trymidylate synthase (ThyA), can catalyze all consecutive steps. Only in Wigglesworthia is the pyrimidine biosynthetic pathway complete. Missing steps are highlighted in grey.
Paper: Metabolic Interdependence of Obligate Intracellular Bacteria and Their Insect Hosts . Evelyn Zientz, et al. Microbiol Mol Biol Rev. 2004 Dec;68(4):745-770. PMC539007, FIG. 10
Pathway figure: Pyrimidine biosynthesis
